Disease: Adult T-cell leukemia
KEGG disease H00009
Category: Cancer; Viral infectious disease

Adult T-cell leukemia (ATL) is one of the most aggressive hematologic malignancies and is caused by human T-cell leukemia virus type 1 (HTLV-1). The HTLV-1 Tax protein has been demonstrated to be the oncogenic protein of the virus. Tax may contribute to the process of carcinogenesis by a variety of mechanisms, including upregulating the expression of cellular genes involved in T cell growth and proliferation, including IL-2, IL-2R-alpha, and IL-15. However, ATL cells do not always need Tax expression in the later stage of leukemogenesis. Genetic and epigenetic changes should be implicated in such multistep leukemogenesis. Regarding genetic changes, mutation of p53, and deletion of p16 have been reported in ATL. Mutations of Fas gene are also reported in patients with ATL cells. However, such genetic changes were not frequently detected. In this regard, epigenetic change of p16/INK4A gene was more frequent in ATL cells, and accumulated according to the disease progression. This finding suggests that epigenetic change, including DNA methylation, plays an important role in the leukemogenesis of ATL.

Genes:
- p53 (mutation) (tumor protein p53)
- p16/INK4A (deletion, promoter methylation) (cyclin dependent kinase inhibitor 2A)
- Fas (mutation) (Fas cell surface death receptor)

Pathogens:
- Human T-lymphotropic virus 1

Networks:
- Human T-cell leukemia virus 1 (HTLV-1) (nt06160)
- TGFB signaling (nt06507)
- TNF signaling (nt06516)
- JAK-STAT signaling (nt06518)
- TCR/BCR signaling (nt06537)

Disease pathway maps:
- Human T-cell leukemia virus 1 infection (hsa05166)

Classification:
- Human diseases in ICD-11 classification > 02 Neoplasms > Neoplasms of haematopoietic or lymphoid tissues > Mature T-cell or NK-cell neoplasms > 2A90  Mature T-cell lymphoma, specified types, nodal or systemic
- Pathway-based classification of diseases > Signal transduction > nt06507  TGFB signaling
- Pathway-based classification of diseases > Signal transduction > nt06518  JAK-STAT signaling
- Pathway-based classification of diseases > Signal transduction > nt06516  TNF signaling
- Pathway-based classification of diseases > Immune system > nt06537  TCR/BCR signaling
- Genome-based classification of infectious diseases > Viral infections > Infections caused by ssRNA-RT viruses
- Tumor markers [br08442.html]

Cross-references:
- ICD-11: 2A90.5
- ICD-10: C91.5
- MeSH: D015459

References:
- Matsuoka M. Human T-cell leukemia virus type I and adult T-cell leukemia. Oncogene 22:5131-40 (2003) doi:10.1038/sj.onc.1206551
- Yasunaga J and Matsuoka M. Leukemogenesis of adult T-cell leukemia. Int J Hematol 78:312-20 (2003) doi:10.1007/BF02983555
- Maeda T et al. Fas gene mutation in the progression of adult T cell leukemia. J Exp Med 189:1063-71 (1999) PMID:10190897 [gene, tumor type]
- Yasunaga J and Matsuoka M. Human T-cell leukemia virus type I induces adult T-cell leukemia: from clinical aspects to molecular mechanisms. Cancer Control 14:133-40 (2007) PMID:17387298 [carcinogen]
- Jarrett RF. Viruses and lymphoma/leukaemia. J Pathol 208:176-86 (2006) PMID:16362996 [carcinogen]
